# T-box(Phe) regulon

Organism: Clostridium novyi NT
Source: RegPrecise 3
Regulator type: RNA regulatory element
Size: 2 genes in 1 operons
Method: comparative genomics reconstruction; positions are relative to the first gene's start codon

Regulated operons:
- pheS-pheT. Element: TTTAAACTATGATAG... at -273 (score 112.5). Genes: pheS (NT01CX_1767): Phenylalanyl-tRNA synthetase alpha chain (EC 6.1.1.20); pheT (NT01CX_1768): Phenylalanyl-tRNA synthetase beta chain (EC 6.1.1.20).

Biological process: Amino acid metabolism
Effector: Phe-tRNA
Regulator family: RF00230
Regulog: T-box(Phe) - Clostridiaceae
